Hydrogen sulfide biosynthesis in Psychrobacter cryohalolentis (strain ATCC BAA-1226 / DSM 17306 / VKM B-2378 / K5)

Class: Sulfur metabolism

Sub-pathway: sulfite from sulfate
Step 1 of 3: Sulfate adenylyltransferase, gene sat (Pcryo_1393), UniProt Q1QAY1, EC 2.7.7.4
  sulfate + ATP + H(+) = adenosine 5'-phosphosulfate + diphosphate [RHEA:18133]
  Evidence for the pathway: by sequence model
